MNXR106929: 5-hydroxy-2,4-dioxopentanoate glycolylhydrolase

Reaction: H(+) + glycolate + pyruvate = 5-hydroxy-2,4-dioxopentanoate + H2O
Mass and charge balanced.
Compounds:
- H(+) (MNXM1; mnx:PROTON), H, charge 1, SMILES [H+]
- glycolate (MNXM222; chebi:29805), C2H3O3, charge -1, SMILES O=C([O-])CO
- pyruvate (MNXM23; chebi:15361), C3H3O3, charge -1, SMILES CC(=O)C(=O)[O-]
- 5-hydroxy-2,4-dioxopentanoate (MNXM6923; chebi:86001), C5H5O5, charge -1, SMILES O=C(CO)CC(=O)C(=O)[O-]
- H2O (WATER; mnx:WATER), H2O, charge 0, SMILES [H]O[H]
EC numbers: 3.7.1.-; 3.7.1.26 (2,4-didehydro-3-deoxy-L-rhamnonate hydrolase)

The same reaction in each source database:
- KEGG R01335 (5-hydroxy-2,4-dioxopentanoate glycolylhydrolase): Glycolate + Pyruvate <=> 5-Hydroxy-2,4-dioxopentanoate + H2O
- MetaCyc RXN-22815: 5-hydroxy-2,4-dioxopentanoate + H2O => pyruvate + glycolate + H+
- ModelSEED rxn05974 (5-hydroxy-2,4-dioxopentanoate glycolylhydrolase; R01335): Pyruvate + H+ + Glycolate = H2O + (4S)-5-Hydroxy-2,4-dioxopentanoate
- ModelSEED rxn11554: Pyruvate + H+ + Glycolate = H2O + 5-Hydroxy-2,4-dioxopentanoate
